Curated chemical-gene interactions, Comparative Toxicogenomics Database
Organism: Homo sapiens

Effects on cell and tissue processes:
- the compound results in decreased positive regulation of cell population proliferation, in Umbilical Cord (PMID 33973267)

Compound: graphdiyne (MeSH C000657226)
